Lecanoric acid (cpd01843) in ModelSEED biochemistry

formula C16H13O7, charge -1, mass 317.0; SMILES Cc1cc(OC(=O)c2c(C)cc(O)cc2O)cc(O)c1C(=O)[O-]; InChIKey HEMSJKZDHNSSEW-UHFFFAOYSA-M

Synonyms: 4-[(2,4-dihydroxy-6-methylbenzoyl)oxy]-2-hydroxy-6-methylbenzoate; O-orsellinate depside; Orsellinate depside; lecanorate; o-orsellinate depsidate anion; o-orsellinate depside; orsellinate depside

KEGG C02868; MetaCyc ORSELDEP-CPD; ChEBI 57548

Formed in:
- 2 Acetyl-CoA + 5 H+ + 6 Malonyl-CoA => H2O + 8 CoA + 6 CO2 + Lecanoric acid (rxn58372)
- H2O + 2 orsellinoyl-[pks] <=> H+ + Lecanoric acid + 2 Polyketide-ACP-Proteins (rxn59527)
Consumed in:
- H2O + Lecanoric acid => H+ + 2 Orsellinate (rxn00041, EC 3.1.1.40)